Reaction: Acetate <-> Acetate (SABIO-RK)

Mus musculus: enzyme, Slc16a1 (P53986). Source: The kinetics, substrate and inhibitor specificity of the lactate transporter of Ehrlich-Lettre tumour cells studied with the intracellular pH indicator BCECF (PMID 7818477).
  - Acetate => Acetate; tissue Ehrlich ascites tumor cell; pH 7.4, 25 °C; concentration(Acetate) 0.0005 to 0.01 M, Km(Acetate) 0.00337 ± 0.00126 M, rate const. 0.0195 ± 0.004 s^-1, Vmax 0.00029 ± 6.133e-05 M s^-1
Rattus norvegicus: enzyme. Source: Preferential utilization of acetate by astrocytes is attributable to transport (PMID 9651205).
  - Acetate => Acetate; tissue astrocyte; rate law Michaelis-Menten; pH 7.4, 4 °C; Vmax 8.3e-06 ± 2.7e-06 mol s^-1 g^-1, concentration(Acetate) 0.0002 to 0.02 M, Km(Acetate) 0.0093 ± 0.005 M
Rattus norvegicus: enzyme, Slc16a1 (P53987). Source: The kinetics, substrate, and inhibitor specificity of the monocarboxylate (lactate) transporter of rat liver cells determined using the fluorescent intracellular pH indicator, 2',7'-bis(carboxyethyl)-5(6)-carboxyfluorescein (PMID 8557697).
  - Acetate => Acetate; tissue hepatocyte; pH 7.4, 25 °C; Km(Acetate) 0.0054 ± 0.0006 M, concentration(Acetate) 0.001 to 0.03 M, Vmax 0.0003 ± 5e-05 M s^-1
Rhizobium leguminosarum: enzyme, mctP (Q1M7A2). Source: A monocarboxylate permease of Rhizobium leguminosarum is the first member of a new subfamily of transporters (PMID 12218032).
  - Acetate => Acetate; 28 °C; Vmax 6.95e-07 ± 7.167e-08 mol s^-1 g^-1, Km(Acetate) 2.01e-05 ± 1.04e-05 M, concentration(Acetate) 0.0005 M
  - Acetate => Acetate; 28 °C; Km(Acetate) 1.65e-05 ± 3.6e-06 M, concentration(Acetate) 0.0005 M, Vmax 6.3e-07 ± 2.667e-08 mol s^-1 g^-1